RAD51D (Homo sapiens): relations recorded in Comparative Toxicogenomics Database

RAD51D is affected by 2,3,7,8-tetrachlorodibenzodioxine [PMID 22574217]; 8'-apo-beta,psi-caroten-8'-al [PMID 17034753]; Arsenic Trioxide [PMID 20458559]; acrylamide [PMID 32763439]; atrazine [PMID 22378314]; benzo[a]pyrene [PMID 19152381, 19770486, 21715664]; beta-carotene [PMID 17034753]; cobalt dichloride [PMID 19320972]; copper(II) sulfate [PMID 19549813]; ethyl methanesulfonate [PMID 23649840]; methyl methanesulfonate [PMID 23649840]; ozone [PMID 35430440]; sodium arsenite [PMID 29361514, 34032870]; valproic acid [PMID 15901671, 23179753]; zoledronic acid [PMID 20977926].